Scn2a (MGI:MGI:98248)
Organism: Mus musculus
Type: Gene Ontology causal activity model

Annotated activities:
- Scn2a acts causally upstream of or within intrinsic apoptotic signaling pathway in response to osmotic stress [mutant phenotype: PMID 10827969]
- Scn2a acts causally upstream of or within sodium ion transport [direct assay: PMID 10827969]
- Scn2a acts causally upstream of or within nervous system development [mutant phenotype: PMID 10827969]
- Scn2a acts causally upstream of or within neuron apoptotic process [mutant phenotype: PMID 10827969]
- Scn2a has voltage-gated sodium channel activity [direct assay: PMID 10827969]
Other statements:
- Scn2a (located in T-tubule (part of cardiac muscle cell; part of ventricle cardiac muscle)) [direct assay: PMID 15746173]
- Scn2a (located in axon (part of cerebellum molecular layer; part of granule cell)) [direct assay: PMID 17928448]
- Scn2a (located in intercalated disc (part of ventricle cardiac muscle; part of cardiac muscle cell)) [direct assay: PMID 15746173]
- Scn2a (located in membrane) [direct assay: PMID 17537961]
- Scn2a (located in paranode region of axon) [direct assay: PMID 16723544]
- Scn2a (part of voltage-gated sodium channel complex) [author statement supported by traceable reference: PMID 10827969]